Pathway: thiamine diphosphate biosynthesis
Organism: Nitrosomonas europaea (strain ATCC 19718 / CIP 103999 / KCTC 2705 / NBRC 14298)

Class: Cofactor biosynthesis

Member: Phosphomethylpyrimidine synthase, gene thiC (NE0038), UniProt Q82Y50, EC 4.1.99.17
  5-amino-1-(5-phospho-beta-D-ribosyl)imidazole + S-adenosyl-L-methionine = 4-amino-2-methyl-5-(phosphooxymethyl)pyrimidine + CO + 5'-deoxyadenosine + formate + L-methionine + 3 H(+) [RHEA:24840]
  Cofactors: [4Fe-4S] cluster
  Function: Catalyzes the synthesis of the hydroxymethylpyrimidine phosphate (HMP-P) moiety of thiamine from aminoimidazole ribotide (AIR) in a radical S-adenosyl-L-methionine (SAM)-dependent reaction.
  Evidence for the pathway: by sequence model
Member: Thiazole synthase, gene thiG (NE0284), UniProt Q82XI7, EC 2.8.1.10
  [ThiS sulfur-carrier protein]-C-terminal-Gly-aminoethanethioate + 2-iminoacetate + 1-deoxy-D-xylulose 5-phosphate = [ThiS sulfur-carrier protein]-C-terminal Gly-Gly + 2-[(2R,5Z)-2-carboxy-4-methylthiazol-5(2H)-ylidene]ethyl phosphate + 2 H2O + H(+) [RHEA:26297]
  Location: Cytoplasm
  Evidence for the pathway: by sequence model

Sub-pathway: thiamine phosphate from 4-amino-2-methyl-5-diphosphomethylpyrimidine and 4-methyl-5-(2-phosphoethyl)-thiazole
Step 1 of 1: Thiamine-phosphate synthase, gene thiE (NE1424), UniProt Q82UQ7, EC 2.5.1.3
  2-[(2R,5Z)-2-carboxy-4-methylthiazol-5(2H)-ylidene]ethyl phosphate + 4-amino-2-methyl-5-(diphosphooxymethyl)pyrimidine + 2 H(+) = thiamine phosphate + CO2 + diphosphate [RHEA:47844]
  2-(2-carboxy-4-methylthiazol-5-yl)ethyl phosphate + 4-amino-2-methyl-5-(diphosphooxymethyl)pyrimidine + 2 H(+) = thiamine phosphate + CO2 + diphosphate [RHEA:47848]
  4-methyl-5-(2-phosphooxyethyl)-thiazole + 4-amino-2-methyl-5-(diphosphooxymethyl)pyrimidine + H(+) = thiamine phosphate + diphosphate [RHEA:22328]
  Cofactors: Mg(2+)
  Evidence for the pathway: by sequence model
